One subsystem of Curated model of A. baumannii ATCC 19606 (BioModels MODEL2406250008), a genome-scale metabolic model of Acinetobacter baumannii ATCC 19606 = CIP 70.34 = JCM 6841: 2 reactions and 2 genes.

1. L-Homoserine:NAD+ oxidoreductase, EC 1.1.1.3
   L-Aspartate 4-semialdehyde + NADH + H+ -> L-Homoserine + NAD+  (cytoplasm)
   Genes: PROKKA_02968 or PROKKA_00885

2. L-Homoserine:NADP+ oxidoreductase, EC 1.1.1.3
   L-Aspartate 4-semialdehyde + NADPH + H+ -> NADP+ + L-Homoserine  (cytoplasm)
   Genes: PROKKA_02968 or PROKKA_00885

Subsystem: Glycine, serine and threonine metabolism; rn00270 Cysteine and methionine metabolism; rn00300 Lysine biosynthesis; rn01100 Metabolic pathways; rn01110 Biosynthesis of secondary metabolites; rn01120 Microbial metabolism in diverse environments; rn01230 Biosynthesis of amino acids